Reaction: 2 Reduced acceptor (MNXM1102419) + all-trans-adonixanthin (MNXM3897) + 2 O2 (MNXM735438) = all-trans-(3S,3'S)-astaxanthin (MNXM4475) + 2 Acceptor (MNXM8975) + 3 H2O (WATER)
Not balanced or not checked.
Compounds:
- Reduced acceptor (MNXM1102419; keggC:C00030)
- all-trans-adonixanthin (MNXM3897; chebi:80217), C40H54O3, charge 0, SMILES CC1=C(/C=C/C(C)=C/C=C/C(C)=C/C=C/C=C(C)/C=C/C=C(C)/C=C/C2=C(C)C(=O)[C@@H](O)CC2(C)C)C(C)(C)C[C@H](O)C1
- O2 (MNXM735438; chebi:15379), O2, charge 0, SMILES O=O
- all-trans-(3S,3'S)-astaxanthin (MNXM4475; chebi:40968), C40H52O4, charge 0, SMILES CC1=C(/C=C/C(C)=C/C=C/C(C)=C/C=C/C=C(C)/C=C/C=C(C)/C=C/C2=C(C)C(=O)[C@@H](O)CC2(C)C)C(C)(C)C[C@H](O)C1=O
- Acceptor (MNXM8975; keggC:C00028)
- H2O (WATER; mnx:WATER), H2O, charge 0, SMILES [H]O[H]

The same reaction in each source database:
- KEGG: Adonixanthin + 2 Reduced acceptor + 2 Oxygen <=> Astaxanthin + 2 Acceptor + 3 H2O

Names: adonixanthin,donor:oxygen oxidoreductase (astaxanthin-forming); zeaxanthin 4-ketolase
EC numbers: 1.14.99.64 (zeaxanthin 4-ketolase)
Source identifiers: KEGG R07573
MetaNetX MNXR149992
